Organism: Homo sapiens
Source: UniProt family, family

Members (31):
- CD151, CD37, CD53, CD63, CD81, CD82, CD9, TSPAN1, TSPAN10, TSPAN11, TSPAN12, TSPAN13, TSPAN14, TSPAN15, TSPAN16, TSPAN17, TSPAN18, TSPAN19, TSPAN2, TSPAN3, TSPAN31, TSPAN32, TSPAN33, TSPAN4, TSPAN5, TSPAN6, TSPAN7, TSPAN8, TSPAN9, UPK1A, UPK1B

Category: Tetraspanin (TM4SF)